AZD8848
Homo sapiens, Comparative Toxicogenomics Database, MeSH C000609563

AZD8848 results in increased activity of protein:
- TLR7 (PMID 29122671)
